CYP3A7: pathway-derived functional interactions
Reactome functional interaction network. Organism: Homo sapiens.

CYP3A7 is acted on by [expression control] SP1, SP3, USF1.